A KEGG ortholog group

## Pathways
- ABC transporters (map02010)

## Functional classification
- KEGG Orthology (KO) > Brite Hierarchies > Protein families: signaling and cellular processes > Transporters
- Transporters > ABC transporters, prokaryotic type > Metallic cation, iron-siderophore and vitamin B12 transporters > Nickel transporter

The ortholog described above: nickel transport protein
KEGG ortholog K10094
Symbol: cbiK

## Cross-references
- COG: COG5266
- TC: 3.A.1.22

## References
- Rodionov DA et al. Comparative and functional genomic analysis of prokaryotic nickel and cobalt uptake transporters: evidence for a novel group of ATP-binding cassette transporters. J Bacteriol 188:317-27 (2006) doi:10.1128/JB.188.1.317-327.2006
- Chen YY and Burne RA. Identification and characterization of the nickel uptake system for urease biogenesis in Streptococcus salivarius 57.I. J Bacteriol 185:6773-9 (2003) doi:10.1128/JB.185.23.6773-6779.2003
